Organism: Pseudomonas aeruginosa PAO1
Source: PAMDB

Proteins
Aromatic-amino-acid aminotransferase (tyrB, PA3139)

Metabolites
4-Hydroxyphenylpyruvic acid; Deoxythymidine diphosphate-L-rhamnose; Histidinol phosphate; Imidazole acetol-phosphate; L-Aspartic acid; L-Glutamate; L-Proline; L-Tyrosine; Oxalacetic acid; Prephenate; alpha-Ketoglutarate

Pathway: Novobiocin biosynthesis (pae00401)